# MetR regulon

Organism: Photorhabdus luminescens subsp. laumondii TTO1
Source: RegPrecise 3
Regulator type: Transcription factor
Regulation mode: repressor (activator)
Size: 6 genes in 6 operons
Method: comparative genomics reconstruction; positions are relative to the first gene's start codon

Regulated operons:
Operon metF
  Sites: ATGAATTTTTTTCCG at -189 (score 3.8); GTGAATATTCCTCAC at -167 (score 4.5); ATGAGTTTTTTTCAC at 0 (score 4.6)
  metF (plu4754): 5,10-methylenetetrahydrofolate reductase (EC 1.5.1.20)
Operon metR
  Sites: CTGAGAAATTTTCCC at -207 (score 4.1); CTGAAGGTTTCTCAT at -13 (score 4.6)
  metR (plu4421): Homocysteine-responsive transcriptional regulator of methionine metabolism, LysR family
Operon luxS
  Site: ATGAAAAAGTTTCAT at -56 (score 5.1)
  luxS (plu1253): S-ribosylhomocysteine lyase (EC 4.4.1.21) / Autoinducer-2 production protein LuxS
Operon hmp
  Site: TTGAAAGAAATTCAG at -25 (score 4.1)
  hmp (plu3292): Flavohemoprotein (Hemoglobin-like protein) (Flavohemoglobin) (Nitric oxide dioxygenase) (EC 1.14.12.17)
Operon metA
  Site: ATGAAATAATTTCAG at -112 (score 4.7)
  metA (plu4397): Homoserine O-succinyltransferase (EC 2.3.1.46)
Operon metE
  Site: ATGAGAAACCTTCAG at -110 (score 4.6)
  metE (plu4420): 5-methyltetrahydropteroyltriglutamate--homocysteine methyltransferase (EC 2.1.1.14)

Biological process: Methionine biosynthesis
Effector: Homocysteine
Regulator family: LysR
Regulator locus tag: plu4421
Regulog: MetR - Enterobacteriales
